Curated chemical-gene interactions, Comparative Toxicogenomics Database
Organism: Homo sapiens

The compound results in decreased expression of protein:
- BCL2, BCL2A1, BCL2L1, BIRC2, CFLAR (PMID 16331273)
- MESP1 (PMID 34806916)

The compound results in decreased expression of mRNA:
- ACACA, FAS (PMID 32347045)
- MESP1 (PMID 34806916)

The compound results in decreased lipidation of protein:
- MAP1LC3B (PMID 35149085)

The compound results in increased expression of mRNA:
- PPARG (PMID 32347045)

The compound results in decreased activity of protein:
- TNF (PMID 16331273)

Interactions in context:
- the compound inhibits the reaction [Arsenic Trioxide results in increased expression of ACTA2 protein] (PMID 39059093)
- NR3C1 promotes the reaction [the compound inhibits the reaction [Arsenic Trioxide results in increased expression of ACTA2 protein]] (PMID 39059093)
- the compound inhibits the reaction [TNF protein results in increased activity of AKT1 protein] (PMID 16331273)
- 3-methyladenine inhibits the reaction [the compound inhibits the reaction [alpha-Chlorohydrin results in increased expression of APAF1 protein]] (PMID 35149085)
- the compound inhibits the reaction [alpha-Chlorohydrin results in increased expression of APAF1 protein] (PMID 35149085)
- the compound inhibits the reaction [TNF protein results in increased expression of BCL2 protein] (PMID 16331273)
- the compound inhibits the reaction [TNF protein results in increased expression of BCL2A1 protein] (PMID 16331273)
- the compound inhibits the reaction [TNF protein results in increased expression of BCL2L1 protein] (PMID 16331273)
- the compound inhibits the reaction [TNF protein results in increased expression of BIRC2 protein] (PMID 16331273)
- the compound inhibits the reaction [alpha-Chlorohydrin results in increased activity of CASP3 protein] (PMID 35149085)
- 3-methyladenine inhibits the reaction [the compound inhibits the reaction [alpha-Chlorohydrin results in increased activity of CASP9 protein]] (PMID 35149085)
- 3-methyladenine inhibits the reaction [the compound inhibits the reaction [alpha-Chlorohydrin results in increased cleavage of CASP9 protein]] (PMID 35149085)
- the compound inhibits the reaction [alpha-Chlorohydrin results in increased activity of CASP9 protein] (PMID 35149085)
- the compound inhibits the reaction [alpha-Chlorohydrin results in increased cleavage of CASP9 protein] (PMID 35149085)
- the compound promotes the reaction [alpha-Chlorohydrin results in increased expression of CASP9 protein] (PMID 35149085)
- the compound inhibits the reaction [TNF protein results in increased expression of CCND1 protein] (PMID 16331273)
- the compound inhibits the reaction [Arsenic Trioxide results in decreased expression of CDH5 protein] (PMID 39059093)
- NR3C1 promotes the reaction [the compound inhibits the reaction [Arsenic Trioxide results in decreased expression of CDH5 protein]] (PMID 39059093)
- the compound inhibits the reaction [TNF protein results in increased expression of CFLAR protein] (PMID 16331273)
- the compound affects the reaction [alpha-Chlorohydrin affects the localization of DNM1L protein] (PMID 35149085)
- 3-methyladenine inhibits the reaction [the compound promotes the reaction [alpha-Chlorohydrin results in decreased phosphorylation of EIF4EBP1 protein]] (PMID 35149085)
- the compound promotes the reaction [alpha-Chlorohydrin results in decreased phosphorylation of EIF4EBP1 protein] (PMID 35149085)
- the compound inhibits the reaction [[Oleic Acid co-treated with Palmitic Acid] results in increased expression of FASN mRNA] (PMID 39536891)
- the compound inhibits the reaction [[Oleic Acid co-treated with Palmitic Acid] results in increased expression of FASN protein] (PMID 39536891)
- MTOR protein inhibits the reaction [the compound inhibits the reaction [[Oleic Acid co-treated with Palmitic Acid] results in increased expression of FASN mRNA]] (PMID 39536891)
- MTOR protein inhibits the reaction [the compound inhibits the reaction [[Oleic Acid co-treated with Palmitic Acid] results in increased expression of FASN protein]] (PMID 39536891)
- the compound inhibits the reaction [alpha-Chlorohydrin results in increased expression of FIS1 protein] (PMID 35149085)
- the compound inhibits the reaction [[Oleic Acid co-treated with Palmitic Acid] results in increased expression of HIF1A mRNA] (PMID 39536891)
- the compound inhibits the reaction [[Oleic Acid co-treated with Palmitic Acid] results in increased expression of HIF1A protein] (PMID 39536891)
- MTOR protein inhibits the reaction [the compound inhibits the reaction [[Oleic Acid co-treated with Palmitic Acid] results in increased expression of HIF1A mRNA]] (PMID 39536891)
- MTOR protein inhibits the reaction [the compound inhibits the reaction [[Oleic Acid co-treated with Palmitic Acid] results in increased expression of HIF1A protein]] (PMID 39536891)
- the compound inhibits the reaction [MTOR protein promotes the reaction [[Oleic Acid co-treated with Palmitic Acid] results in increased expression of IL1B protein]] (PMID 39536891)
- the compound inhibits the reaction [[Oleic Acid co-treated with Palmitic Acid] results in increased expression of IL1B protein] (PMID 39536891)
- MTOR protein inhibits the reaction [the compound inhibits the reaction [[Oleic Acid co-treated with Palmitic Acid] results in increased expression of IL1B protein]] (PMID 39536891)
- 3-methyladenine inhibits the reaction [[alpha-Chlorohydrin co-treated with the compound] results in increased lipidation of MAP1LC3B protein] (PMID 35149085)
- [alpha-Chlorohydrin co-treated with the compound] results in increased lipidation of MAP1LC3B protein (PMID 35149085)
- alpha-Chlorohydrin inhibits the reaction [the compound results in decreased lipidation of MAP1LC3B protein] (PMID 35149085)
- bafilomycin A1 promotes the reaction [[alpha-Chlorohydrin co-treated with the compound] results in increased lipidation of MAP1LC3B protein] (PMID 35149085)
- the compound promotes the reaction [alpha-Chlorohydrin results in increased lipidation of MAP1LC3B protein] (PMID 35149085)
- the compound inhibits the reaction [alpha-Chlorohydrin results in decreased expression of MFN1 protein] (PMID 35149085)
- the compound inhibits the reaction [alpha-Chlorohydrin results in decreased expression of MFN2 protein] (PMID 35149085)
- the compound inhibits the reaction [TNF protein results in increased expression of MMP9 protein] (PMID 16331273)
- 3-methyladenine inhibits the reaction [the compound promotes the reaction [alpha-Chlorohydrin results in decreased phosphorylation of MTOR protein]] (PMID 35149085)
- the compound inhibits the reaction [[Oleic Acid co-treated with Palmitic Acid] results in increased expression of MTOR mRNA] (PMID 39536891)
- the compound inhibits the reaction [[Oleic Acid co-treated with Palmitic Acid] results in increased phosphorylation of MTOR protein] (PMID 39536891)
- the compound promotes the reaction [alpha-Chlorohydrin results in decreased phosphorylation of MTOR protein] (PMID 35149085)
- MTOR protein inhibits the reaction [the compound inhibits the reaction [[Oleic Acid co-treated with Palmitic Acid] results in increased expression of RELA mRNA]] (PMID 39536891)
- MTOR protein inhibits the reaction [the compound inhibits the reaction [[Oleic Acid co-treated with Palmitic Acid] results in increased expression of RELA protein]] (PMID 39536891)
- MTOR protein inhibits the reaction [the compound inhibits the reaction [[Oleic Acid co-treated with Palmitic Acid] results in increased expression of VEGFA mRNA]] (PMID 39536891)
- MTOR protein inhibits the reaction [the compound inhibits the reaction [[Oleic Acid co-treated with Palmitic Acid] results in increased expression of VEGFA protein]] (PMID 39536891)
- the compound inhibits the reaction [TNF protein results in increased expression of MYC protein] (PMID 16331273)
- the compound inhibits the reaction [TNF protein results in increased activity of NFKB1 protein] (PMID 16331273)
- the compound inhibits the reaction [TNF protein results in increased degradation of NFKBIA protein] (PMID 16331273)
- the compound inhibits the reaction [TNF protein results in increased phosphorylation of NFKBIA protein] (PMID 16331273)
- the compound inhibits the reaction [Arsenic Trioxide results in decreased expression of NR3C1 protein] (PMID 39059093)
- NR3C1 promotes the reaction [the compound inhibits the reaction [Arsenic Trioxide results in decreased expression of PECAM1 protein]] (PMID 39059093)
- NR3C1 promotes the reaction [the compound inhibits the reaction [Arsenic Trioxide results in increased expression of TAGLN protein]] (PMID 39059093)
- the compound inhibits the reaction [Arsenic Trioxide results in decreased expression of PECAM1 protein] (PMID 39059093)
- the compound inhibits the reaction [TNF protein results in increased expression of PTGS2 protein] (PMID 16331273)
- the compound inhibits the reaction [[Oleic Acid co-treated with Palmitic Acid] results in increased expression of RELA mRNA] (PMID 39536891)
- the compound inhibits the reaction [[Oleic Acid co-treated with Palmitic Acid] results in increased expression of RELA protein] (PMID 39536891)
- the compound inhibits the reaction [TNF protein results in increased activity of RELA protein] (PMID 16331273)
- the compound inhibits the reaction [TNF protein results in increased phosphorylation of and affects the localization of RELA protein] (PMID 16331273)
- 3-methyladenine inhibits the reaction [[the compound co-treated with alpha-Chlorohydrin] results in decreased phosphorylation of RPS6KB1 protein] (PMID 35149085)
- [the compound co-treated with alpha-Chlorohydrin] results in decreased phosphorylation of RPS6KB1 protein (PMID 35149085)
- the compound inhibits the reaction [alpha-Chlorohydrin results in decreased phosphorylation of STK11 protein] (PMID 35149085)
- the compound inhibits the reaction [Arsenic Trioxide results in increased expression of TAGLN protein] (PMID 39059093)
- the compound inhibits the reaction [[Oleic Acid co-treated with Palmitic Acid] results in increased expression of TNF protein] (PMID 39536891)
- the compound inhibits the reaction [TNF protein results in increased expression of VEGFA protein] (PMID 16331273)
- 3-methyladenine inhibits the reaction [[the compound co-treated with alpha-Chlorohydrin] results in decreased phosphorylation of ULK1 protein] (PMID 35149085)
- [the compound co-treated with alpha-Chlorohydrin] results in decreased phosphorylation of ULK1 protein (PMID 35149085)
- the compound inhibits the reaction [[Oleic Acid co-treated with Palmitic Acid] results in increased expression of VEGFA mRNA] (PMID 39536891)
- the compound inhibits the reaction [[Oleic Acid co-treated with Palmitic Acid] results in increased expression of VEGFA protein] (PMID 39536891)

Effects on cell and tissue processes:
- 1-(2-(3-(4-methoxyphenyl)propoxy)-4-methoxyphenylethyl)-1H-imidazole inhibits the reaction [the compound affects calcium ion homeostasis], in Prostate, Cell Line, Tumor, Intracellular Space (PMID 31709706)
- 1-(6-((3-methoxyestra-1,3,5(10)-trien-17-yl)amino)hexyl)-1H-pyrrole-2,5-dione inhibits the reaction [the compound affects calcium ion homeostasis], in Prostate, Cell Line, Tumor, Intracellular Space (PMID 31709706)
- bisindolylmaleimide I inhibits the reaction [the compound affects calcium ion homeostasis], in Prostate, Cell Line, Tumor, Intracellular Space (PMID 31709706)
- the compound affects calcium ion homeostasis, in Prostate, Cell Line, Tumor, Intracellular Space (PMID 31709706)
- the compound inhibits the reaction [Thapsigargin affects calcium ion homeostasis], in Prostate, Cell Line, Tumor, Intracellular Space (PMID 31709706)
- Econazole inhibits the reaction [the compound affects calcium ion homeostasis], in Prostate, Cell Line, Tumor, Intracellular Space (PMID 31709706)
- Nifedipine inhibits the reaction [the compound affects calcium ion homeostasis], in Prostate, Cell Line, Tumor, Intracellular Space (PMID 31709706)
- Tetradecanoylphorbol Acetate inhibits the reaction [the compound affects calcium ion homeostasis], in Prostate, Cell Line, Tumor, Intracellular Space (PMID 31709706)
- Thapsigargin inhibits the reaction [the compound affects calcium ion homeostasis], in Prostate, Cell Line, Tumor, Intracellular Space (PMID 31709706)
- 3-methyladenine inhibits the reaction [the compound inhibits the reaction [alpha-Chlorohydrin results in increased cell death]], in HEK293 Cells (PMID 35149085)
- the compound inhibits the reaction [alpha-Chlorohydrin results in increased cell death], in HEK293 Cells (PMID 35149085)
- 3-methyladenine inhibits the reaction [the compound inhibits the reaction [alpha-Chlorohydrin results in decreased cellular metabolic process]], in HEK293 Cells (PMID 35149085)
- the compound inhibits the reaction [alpha-Chlorohydrin results in decreased cellular metabolic process], in HEK293 Cells (PMID 35149085)
- the compound inhibits the reaction [[Oleic Acid co-treated with Palmitic Acid] results in decreased cellular metabolic process], in Hep G2 Cells (PMID 39536891)
- the compound results in decreased cellular metabolic process, in Prostate, Cell Line, Tumor, Intracellular Space (PMID 31709706)
- the compound results in decreased cellular metabolic process, in Endometrium, Cell Line, Tumor (PMID 33359023)
- the compound results in decreased cellular metabolic process, in Stomach, Cell Line, Tumor (PMID 34806916)
- the compound inhibits the reaction [MTOR protein promotes the reaction [[[Oleic Acid co-treated with Palmitic Acid] affects cholesterol metabolic process] which results in increased abundance of Cholesterol]], in Hep G2 Cells (PMID 39536891)
- the compound inhibits the reaction [[[Oleic Acid co-treated with Palmitic Acid] affects cholesterol metabolic process] which results in increased abundance of Cholesterol], in Hep G2 Cells (PMID 39536891)
- MTOR protein inhibits the reaction [the compound inhibits the reaction [[[Oleic Acid co-treated with Palmitic Acid] affects cholesterol metabolic process] which results in increased abundance of Cholesterol]], in Hep G2 Cells (PMID 39536891)
- the compound inhibits the reaction [MTOR protein promotes the reaction [[Oleic Acid co-treated with Palmitic Acid] results in increased lipid droplet formation]], in Hep G2 Cells (PMID 39536891)
- the compound inhibits the reaction [[Oleic Acid co-treated with Palmitic Acid] results in increased lipid droplet formation], in Hep G2 Cells (PMID 39536891)
- MTOR protein inhibits the reaction [the compound inhibits the reaction [[Oleic Acid co-treated with Palmitic Acid] results in increased lipid droplet formation]], in Hep G2 Cells (PMID 39536891)
- the compound inhibits the reaction [Arsenic Trioxide results in increased positive regulation of cardiac endothelial to mesenchymal transition], in Heart, Aorta, Endothelial Cells, Cells, Cultured (PMID 39059093)
- 3-methyladenine inhibits the reaction [[[alpha-Chlorohydrin co-treated with the compound] results in increased protein lipidation] which results in increased lipidation of MAP1LC3B protein], in HEK293 Cells (PMID 35149085)
- [alpha-Chlorohydrin co-treated with the compound] results in increased protein lipidation, in HEK293 Cells (PMID 35149085)
- [[alpha-Chlorohydrin co-treated with the compound] results in increased protein lipidation] which results in increased lipidation of MAP1LC3B protein, in HEK293 Cells (PMID 35149085)
- alpha-Chlorohydrin inhibits the reaction [[the compound results in decreased protein lipidation] which results in decreased lipidation of MAP1LC3B protein], in HEK293 Cells (PMID 35149085)
- bafilomycin A1 promotes the reaction [[[alpha-Chlorohydrin co-treated with the compound] results in increased protein lipidation] which results in increased lipidation of MAP1LC3B protein], in HEK293 Cells (PMID 35149085)
- the compound promotes the reaction [[alpha-Chlorohydrin results in increased protein lipidation] which results in increased lipidation of MAP1LC3B protein], in HEK293 Cells (PMID 35149085)
- the compound results in decreased protein lipidation, in HEK293 Cells (PMID 35149085)
- [the compound results in decreased protein lipidation] which results in decreased lipidation of MAP1LC3B protein, in HEK293 Cells (PMID 35149085)
- the compound inhibits the reaction [MTOR protein promotes the reaction [[[Oleic Acid co-treated with Palmitic Acid] affects triglyceride metabolic process] which results in increased abundance of Triglycerides]], in Hep G2 Cells (PMID 39536891)
- the compound inhibits the reaction [[[Oleic Acid co-treated with Palmitic Acid] affects triglyceride metabolic process] which results in increased abundance of Triglycerides], in Hep G2 Cells (PMID 39536891)
- MTOR protein inhibits the reaction [the compound inhibits the reaction [[[Oleic Acid co-treated with Palmitic Acid] affects triglyceride metabolic process] which results in increased abundance of Triglycerides]], in Hep G2 Cells (PMID 39536891)

Compound: Diosgenin (MeSH D004144)
